Caption: Thiamine deficiency in pentose phosphate pathway and Krebs cycle.
Paper: Thiamine deficiency: a commonly unrecognised but easily treatable condition. Tritia Schostak, et al. Postgrad Med J. ;99(1174):844-848. PMC10398819, F1
Pathway figure: Thiamine deficiency: a commonly unrecognised but easily treatable condition
